SynGO synapse annotation of Anks1b
Organism: Rattus norvegicus
Type: Gene Ontology causal activity model
Rationale: Immunogold-EM indicates localization in the postsynaptic density.. Experimental description: Species is mentioned in the title.
Gene products: Anks1b

Annotated activities:
1. activity of Anks1b [electron microscopy, immunodetection assay: PMID 20575057]
   occurs in: postsynaptic density, intracellular component (part of glutamatergic synapse (part of forebrain)) [PMID 20575057]